HH1 (cpd25811) in ModelSEED biochemistry

formula C25H29O5, charge -1, mass 410.0; SMILES CC(C)=CCC1C(C)=CCC2(C)C(=O)c3c(c(C=O)c([O-])c(O)c3C(C)C)C(=O)C12; InChIKey FMJIKKXSIVRJGO-UHFFFAOYSA-M

Synonyms: heliocide H1

MetaCyc CPD-9741

Formed in:
- beta-Ocimene + hemigossypolone => 3 H+ + HH1 (rxn25423)
- beta-Ocimene + Acceptor + hemigossypolone <=> HH1 + Donor-H2 (rxn41237)